Organism: Saccharomyces cerevisiae
Source: iPTMnet
Note: the organism is that of the substrates

Substrates (phosphorylation sites) (4):
- BMH1 (14-3-3 family protein BMH1): S238 (PhosphoGRID); PMID 19860830, 21177495
- IKI3 (Elongator subunit IKI3): S1198 (UniProt); S1202 (UniProt); PMID 25569479
- SEC23 (GTPase-activating protein SEC23): S742 (PhosphoGRID); T555 (PhosphoGRID); T747 (PhosphoGRID); PMID 21532587
- TIF6 (translation initiation factor 6): S174 (PhosphoGRID); S175 (PhosphoGRID); PMID 18256024

Enzyme: HRR25
